FAM156A (family with sequence similarity 156, member A)
Signalling relations curated in SPIKE. Organism: Homo sapiens.

- Interacts with: MAGEA11 (Y2H) [PMID 16189514]